Pathway figure: Myristicin and Elemicin: Potentially Toxic Alkenylbenzenes in Food
Paper: Myristicin and Elemicin: Potentially Toxic Alkenylbenzenes in Food. Mario E. Götz, et al. Foods. 2022 Jul;11(13):1988. PMC9265716, F2

Caption: Metabolite excretion of safrole in the rat is reported to be 93% within 72 h, and most of this material (86%; []) would consist of metabolites formed via demethylenation of the methylenedioxy moiety to yield carbon monoxide or formate and the dihydroxy-benzene moiety []. The other metabolic routes observed were allylic hydroxylation and the epoxide-diol pathway [,]. Oxidations of the allylic side chain of safrole may proceed (i) via an epoxide resulting in side chain propane diols during different stages of the metabolic steps [], or (ii) via 1′-hydroxylation followed by sulfonation that might lead to a reactive carbocation intermediate []. Other possible steps of metabolic ways of safrole are (iii) the subsequent oxidation of the 1′-hydroxysafrole to the 1′-oxo-safrole [], (iv) oxidation at the 3′-position to yield 3′-hydroxy-isosafrole, and (v) the demethylenation of safrole to 4-allylcatechol that may isomerize to its quinone-methide [,,]. The occurrence of glutathione conjugates at the 1′-position may be indicative of the intermediate formation of para-quinone methide tautomers [], whereas glutathione conjugates at the benzene ring point to reactions with ortho-quinone intermediates []. CYP: cytochrome P450 monooxygenases; SULT: sulfotransferases; EH: epoxide hydrolases; nuc: nucleophilic structures such as DNA or proteins.
